# mmu-miR-1936

Organism: Mus musculus
Source: miRTarBase
Content: experimentally tested microRNA to target interactions; genes are those of the organism named

Weak evidence from HITS-CLIP, PMID 21258322 (5):
- Zbtb9 (zinc finger and BTB domain containing 9)
- Bcat1 (branched chain aminotransferase 1, cytosolic)
- Zfp994 (zinc finger protein 994)
- Tmem179 (transmembrane protein 179)
- Prrg3 (proline rich Gla (G-carboxyglutamic acid) 3 (transmembrane))

Weak evidence from HITS-CLIP, PMID 23142080 (2):
Eaf1 Nhlrc2

Weak evidence from HITS-CLIP, PMID 23597149 (1):
Pdpk1

Weak evidence from HITS-CLIP, PMID 25083871 (6):
Hipk3, Ttk, Cops2, Hmgb2, Zbed6, Gpr82
